Pathway figure: Disorders of lysosomal acidification - the emerging role of v-ATPase in aging and neurodegenerative disease
Paper: Disorders of lysosomal acidification - the emerging role of v-ATPase in aging and neurodegenerative disease. Daniel J. Colacurcio, et al. Ageing Res Rev. ;32:75-88. PMC5112157, F1

Caption: The lysosomal system refers to the autophagic pathway and the endocytic pathway, and mediates the transport and proteolytic degradation of cellular waste. In the endocytic pathway, early endosomes (EE) mature into late endosomes (LE) prior to full acidification (Lysosome). In the autophagic (macroautophagy) pathway, a preautophagosomal structure (PAS) is formed, enveloping an area of cytoplasm or a selected substrate, and developing into a double-membrane autophagosome (AP). Lysosomes fuse with autophagosomes, generating single-membrane autolysosomes (AL), and ultimately lysosomes. Upon fusion with autophagosomes, lysosomes introduce proteolytic enzymes which carry out the degradation of substrates as the compartment becomes more acidic. The acidification of these compartments is mediated by the v-ATPase. Chaperone-mediated autophagy (CMA) is another type of autophagy, during which a chaperone protein complex (Hsc70 complex) recognizes a cytoplasmic target protein via a KFERQ motif, and shuttles the target protein to the lysosomal lumen for digestion via interaction with the LAMP2 protein complex, which serves as the lysosomal CMA receptor. (Figure modified from , Nat Med).
